EC 1.3.1.31: 2-enoate reductase (BRENDA) (part 2 of 2)

Wang, H.; Pei, X.; Wu, Z. An enoate reductase Achr-OYE4 from Achromobacter sp. JA81: characterization and application in asymmetric bioreduction of CC bonds (2013), Appl. Microbiol. Biotechnol., 98, 705-15.
Organisms: Achromobacter sp., Achromobacter sp. JA81
Protein: I3V5V6 [Achromobacter sp., Achromobacter sp. JA81]
Substrates and products: 2-methyl-N-phenylmaleimide + NADH + H+ -> (3R)-3-methyl-1-phenylpyrrolidine-2,5-dione + NAD+ [Achromobacter sp., Achromobacter sp. JA81]; 2-methyl-N-phenylmaleimide + NADPH -> (3R)-3-methyl-1-phenylpyrrolidine-2,5-dione + NADP+ [Achromobacter sp., Achromobacter sp. JA81]
Cofactors: FMN [Achromobacter sp.]; NADH (preferred cofactor) [Achromobacter sp.]; NADPH [Achromobacter sp.]
KM: 0.0014 mM for 2-methyl-N-phenylmaleimide (pH 7.5, 30°C) [Achromobacter sp.]; 0.0191 mM for NADH (pH 7.5, 30°C) [Achromobacter sp.]; 0.0854 mM for NADPH (pH 7.5, 30°C) [Achromobacter sp.]
kcat: 5.9 s-1 for 2-methyl-N-phenylmaleimide (pH 7.5, 30°C) [Achromobacter sp.]; 19.2 s-1 for NADPH (pH 7.5, 30°C) [Achromobacter sp.]; 38.6 s-1 for NADH (pH 7.5, 30°C) [Achromobacter sp.]
kcat/KM: 4.4 mM-1 s-1 for 2-methyl-N-phenylmaleimide (pH 7.5, 30°C) [Achromobacter sp.]; 220 mM-1 s-1 for NADPH (pH 7.5, 30°C) [Achromobacter sp.]; 2000 mM-1 s-1 for NADH (pH 7.5, 30°C) [Achromobacter sp.]
Molecular weight: 40600 Da (calculated from cDNA) [Achromobacter sp.]; 45000 Da (SDS-PAGE) [Achromobacter sp.]
pH optimum: 7.5 (highest activity using Tris-HCl) [Achromobacter sp.]
pH range: no activity at pH 11 [Achromobacter sp.]; 9 (only 30% of highest activity at pH 9) [Achromobacter sp.]
Temperature optimum: 30 °C (optimal temperature in Tris-HCl buffer) [Achromobacter sp.]; 35 °C (optimal temperature in potassium phosphate buffer) [Achromobacter sp.]
Temperature range: 20 °C (about 40% of maximal activity maintained) [Achromobacter sp.]; 45 °C (about 40% of maximal activity maintained) [Achromobacter sp.]; 55 °C (no activity beyond 55°C) [Achromobacter sp.]
Thermal stability: 30 °C (half-life of inactivation: 64.8 h) [Achromobacter sp.]
Cloning: expressed in Escherichia coli [Achromobacter sp.]
Purification: using affinity chromatography [Achromobacter sp.]
Names used: Achr-OYE4 [Achromobacter sp.]; enoate reductase [Achromobacter sp.]

Romagnolo, A.; Spina, F.; Carusetta, D.; Nerva, L.; Cramarossa, M.; Parmeggiani, F.; Forti, L.; Brenna, E.; Varese, G. Fungal laccases and enoate reductases as biocatalysts of fine chemical transformations (2013), Chem. Eng. Technol., 32, 961-966.
Organisms: Absidia glauca, Penicillium citrinum
Substrates and products: 2-cyclohexen-1-one + NADH -> 2-cyclohexanone + NAD+ [Absidia glauca]
Names used: enoate reductase [Penicillium citrinum, Absidia glauca]

Gao, X.; Ren, J.; Wu, Q.; Zhu, D. Biochemical characterization and substrate profiling of a new NADH-dependent enoate reductase from Lactobacillus casei (2012), Enzyme Microb. Technol., 51, 26-34.
Organisms: Lacticaseibacillus casei
Substrates and products: (2E,6Z)-nona-2,6-dienal + NADH + H+ -> ? (relative activity: 62.7%); (E)-2-decenal + NADH + H+ -> decanal + NAD+ (relative activity: 90%); (E)-2-hexen-1-al + NADH + H+ -> hexanal + NAD+ (relative activity: 100%); (E)-2-methyl-2-butenal + NADH + H+ -> 2-methylbutanal + NAD+ (relative activity: 59.2%); (E)-2-nonenal + NADH + H+ -> nonanal + NAD+ (relative activity: 57%); (E)-2-octenal + NADH + H+ -> octanal + NAD+ (relative activity: 75.4%); (E)-2-pentenal + NADH + H+ -> 2-pentanone + NAD+ (relative activity: 45%); (E)-3-nonen-2-one + NADH + H+ -> nonan-2-one + NAD+ (relative activity: 36.6%); (R)-(-)-carvone + NADH + H+ -> ? (relative activity: 70%); 2-cyclohexen-1-one + NADH + H+ -> cyclohexanone + NAD+ (relative activity: 830%); 2-cyclohexen-1-one + NADH + H+ -> 2-cyclohexanone + NAD+; 2-isopropyl-5-methyl-2-hexenal + NADH + H+ -> 2-isopropyl-5-methylhexanal + NAD+ (relative activity: 15.5%); 2-methyl-2-cyclopenten-1-one + NADH + H+ -> ? (relative activity: 62.7%); 3-methyl-2-cyclopentenone + NADH + H+ -> ? (relative activity: 31%); bromomaleic anhydride + NADH + H+ -> ? (relative activity: 107%); phenylmaleic anhydride + NADH + H+ -> ? (relative activity: 402%)
Cofactors: NADH
KM: 0.034 mM for NADH (pH 7.0, 30°C); 1.94 mM for 2-cyclohexen-1-one (pH 7.0, 30°C)
kcat: 3200 s-1 for NADH (pH 7.0, 30°C); 8400 s-1 for 2-cyclohexen-1-one (pH 7.0, 30°C)
Subunits: tetramer (4 * 42300, gel filtration)
Molecular weight: 42300 Da (calculated from cDNA); 46800 Da (SDS-PAGE); 170000 Da (gel filtration)
pH range: 8-9 (optimal pH range)
Temperature range: 50-55 °C (temp. optimum)
Thermal stability: 65 °C (no activity after 1 h)
Cloning: expressed in Escherichia coli
Purification: using ammonium sulfate precipitation and treatment in an acidic buffer
Names used: enoate reductase; LacER

Iqbal, N.; Rudroff, F.; Brige, A.; Van Beeumen, J.; Mihovilovic, M.D. Asymmetric bioreduction of activated carbon-carbon double bonds using Shewanella yellow enzyme (SYE-4) as novel enoate reductase (2012), Tetrahedron, 68, 7619-7623.
Organisms: Shewanella sp.
Substrates and products: (+)-carvone + NADPH -> ? (biotransformation in the presence of a NADP+/G6P/G6PDH cofactor recycling system, conversion: 100%, ee: 97%); (-)-carvone + NADPH -> ? (biotransformation in the presence of a NADP+/G6P/G6PDH cofactor recycling system, conversion: 100%, ee: 95%); (2E)-2-benzylidenecyclohexanone + NADPH -> ? (biotransformation in the presence of a NADP+/G6P/G6PDH cofactor recycling system, conversion: 92%, ee: 51%); (2E)-2-benzylidenecyclopentanone + NADPH -> ? (biotransformation in the presence of a NADP+/G6P/G6PDH cofactor recycling system, conversion: 4%, ee: racemate); 1,3-dimethyl-1H-pyrrole-2,5-dione + NADPH -> ? (biotransformation in the presence of a NADP+/G6P/G6PDH cofactor recycling system, conversion: 99%, ee: 99%); 1-(cyclohex-1-en-1-yl)ethanone + NADPH -> ? (biotransformation in the presence of a NADP+/G6P/G6PDH cofactor recycling system, conversion: 71%, ee: not applicable); 1-(cyclopent-1-en-1-yl)ethanone + NADPH -> ? (biotransformation in the presence of a NADP+/G6P/G6PDH cofactor recycling system, conversion: 30%, ee: not applicable); 1-(prop-2-en-1-yl)-1H-pyrrole-2,5-dione + NADPH -> ? (biotransformation in the presence of a NADP+/G6P/G6PDH cofactor recycling system, conversion: 99%, ee: not applicable); 1-butyl-3-methyl-1H-pyrrole-2,5-dione + NADPH -> ? (biotransformation in the presence of a NADP+/G6P/G6PDH cofactor recycling system, conversion: 99%, ee: 99%); 1-ethyl-3-methyl-1H-pyrrole-2,5-dione + NADPH -> ? (biotransformation in the presence of a NADP+/G6P/G6PDH cofactor recycling system, conversion: 99%, ee: 99%); 2-methylcyclopent-2-enone + NADPH -> ? (biotransformation in the presence of a NADP+/G6P/G6PDH cofactor recycling system, conversion: 92%, ee: 52%); 3-methyl-1-(prop-2-en-1-yl)-1H-pyrrole-2,5-dione + NADPH -> ? (biotransformation in the presence of a NADP+/G6P/G6PDH cofactor recycling system, conversion: 99%, ee: 99%); 3-methyl-1-propyl-1H-pyrrole-2,5-dione + NADPH -> ? (biotransformation in the presence of a NADP+/G6P/G6PDH cofactor recycling system, conversion: 99%, ee: 99%); diethyl (2Z)-2-methylbut-2-enedioate + NADPH -> ? (biotransformation in the presence of a NADP+/G6P/G6PDH cofactor recycling system, conversion: 99%, ee: 99%); dimethyl (2Z)-2-methylbut-2-enedioate + NADPH -> ? (biotransformation in the presence of a NADP+/G6P/G6PDH cofactor recycling system, conversion: 99%, ee: 98%); dimethyl 2-methylidenebutanedioate + NADPH -> ? (biotransformation in the presence of a NADP+/G6P/G6PDH cofactor recycling system, conversion: 19%, ee: 90%)
pH optimum: 8 (assay at)
Temperature optimum: 28 °C (assay at)
Cloning: expressed in Escherichia coli BL21
Names used: enoate reductase; SYE-4; yellow enzyme

Gall, M.; Thomsen, M.; Peters, C.; Pavlidis, I.V.; Jonczyk, P.; Gruenert, P.P.; Beutel, S.; Scheper, T.; Gross, E.; Backes, M.; Geissler, T.; Ley, J.P.; Hilmer, J.M.; Krammer, G.; Palm, G.J.; Hinrichs, W.; Bornscheuer, U.T. Enzymatic conversion of flavonoids using bacterial chalcone isomerase and enoate reductase (2014), Angew. Chem. Int. Ed. Engl., 53, 1439-1442.
Organisms: Eubacterium ramulus
Protein: V9P074
Natural substrates and products: chalcone + NAD+ -> dihydrochalcone + NADH + H+
Substrates and products: the recombinant enzyme exhibits low activity for the conversion of the naringenin into phloretin
Cofactors: FAD; NAD+
Subunits: x * 70000, SDS-PAGE; x * 75000, calculated from amino acid sequence
Molecular weight: 70000 Da (x * 70000, SDS-PAGE); 75000 Da
Cloning: expressed in Escherichia coli Rosetta (DE3) cells
Names used: enoate reductase; ERED

Skrobiszewski, A.; Ogorek, R.; Plaskowska, E.; Gladkowski, W. Pleurotus ostreatus as a source of enoate reductase (2013), Biocatal. Agricult. Biotechnol., 2, 26-31.
Organisms: Pleurotus ostreatus, Pleurotus ostreatus PO310783
Substrates and products: (E)-4-(2,4-dimethoxyphenyl)but-3-en-2-one + NAD+ -> 4-(2,4-dimethoxyphenyl)butan-2-one + NADH + H+ [Pleurotus ostreatus, Pleurotus ostreatus PO310783]; (E)-4-(4'-isopropylphenyl)but-3-en-2-one + NAD+ -> 4-(4-isopropylphenyl)butan-2-one + NADH + H+ [Pleurotus ostreatus, Pleurotus ostreatus PO310783]; (E)-4-(4'-methoxyphenyl)but-3-en-2-one + NAD+ -> 4-(4-methoxyphenyl)butan-2-one + NADH + H+ [Pleurotus ostreatus, Pleurotus ostreatus PO310783]; (E)-4-(benzo[1,3]dioxol-5-yl)but-3-en-2-one + NAD+ -> 4-(1,3-benzodioxol-5-yl)butan-2-one + NADH + H+ [Pleurotus ostreatus, Pleurotus ostreatus PO310783]; (E)-4-phenylbut-3-ene-2-one + NAD+ -> 4-phenylbutan-2-one + NADH + H+ [Pleurotus ostreatus, Pleurotus ostreatus PO310783]; 4-(1,3-benzodioxol-5-yl)butan-2-one + NAD+ -> (S)-4-(1,3-benzodioxol-5-yl)butan-2-ol + NADH + H+ [Pleurotus ostreatus]; 4-phenylbutan-2-one + NAD+ -> (S)-4-phenylbutan-2-ol + NADH + H+ [Pleurotus ostreatus]
Cofactors: NAD+ [Pleurotus ostreatus]
Names used: enoate reductase [Pleurotus ostreatus]

Peters, C.; Rudroff, F.; Mihovilovic, M.D.; T Bornscheuer, U. Fusion proteins of an enoate reductase and a Baeyer-Villiger monooxygenase facilitate the synthesis of chiral lactones (2017), Biol. Chem., 398, 31-37.
Organisms: Pseudomonas putida
Names used: enoate reductase; ERED; ERED xenobiotic reductase B; XenB

Classen, T.; Pietruszka, J.; Schuback, S. Revisiting the enantioselective sequence patterns in enoate reductases (2013), ChemCatChem, 5, 711-713.
Organisms: Photorhabdus luminescens, Solanum lycopersicum
Protein: subspecies Photorhabdus luminescens laumondii [Photorhabdus luminescens]
Substrates and products: (1-nitroprop-1-en-2-yl)benzene + NADP+ -> ? [Photorhabdus luminescens]; (1-nitroprop-1-en-2-yl)benzene + NADP+ -> [(2R)-1-nitropropan-2-yl]benzene + NADPH + H+ (product: product of isoform OPR1) [Solanum lycopersicum]; (1-nitroprop-1-en-2-yl)benzene + NADP+ -> [(2S)-1-nitropropan-2-yl]benzene + NADPH + H+ [Photorhabdus luminescens]; (1-nitroprop-1-en-2-yl)benzene + NADP+ -> [(2S)-1-nitropropan-2-yl]benzene + NADPH + H+ (product: product of isoform OPR3) [Solanum lycopersicum]; (E)-(2-nitroprop-1-en-1-yl)benzene + NADP+ -> ? [Photorhabdus luminescens]; (E)-(2-nitroprop-1-en-1-yl)benzene + NADP+ -> [(3S)-3-nitrobutyl]benzene + NADPH + H+ [Photorhabdus luminescens]; (E)-ethyl 2-methyl-4-oxopent-2-enoate + NADP+ -> ? [Photorhabdus luminescens]; (E)-ethyl 2-methyl-4-oxopent-2-enoate + NADP+ -> ethyl (2R)-2-methyl-4-oxopentanoate + NADPH + H+ [Photorhabdus luminescens]; methyl 2-phenylacrylate + NADP+ -> methyl (2R)-2-methyl-3-phenylpropanoate + NADPH + H+ [Photorhabdus luminescens]; methyl 2-phenylacrylate + NADP+ -> ? [Photorhabdus luminescens]
Cofactors: NADP+ [Photorhabdus luminescens, Solanum lycopersicum]
Subunits: x * 42500, SDS-PAGE [Photorhabdus luminescens]; x * 40400, calculated from amino acid sequence [Photorhabdus luminescens]
Molecular weight: 40400 Da [Photorhabdus luminescens]; 42500 Da (x * 42500, SDS-PAGE) [Photorhabdus luminescens]
Cloning: expressed in Escherichia coli BL21(DE3) cells [Photorhabdus luminescens]
Purification: Ni-NTA column chromatography [Photorhabdus luminescens]
Names used: NCR [Photorhabdus luminescens]; OPR1 [Solanum lycopersicum]; OPR3 [Solanum lycopersicum]

Sun, J.; Lin, Y.; Shen, X.; Jain, R.; Sun, X.; Yuan, Q.; Yan, Y. Aerobic biosynthesis of hydrocinnamic acids in Escherichia coli with a strictly oxygen-sensitive enoate reductase (2016), Metab. Eng., 35, 75-82.
Organisms: Clostridium acetobutylicum
Substrates and products: 4-coumaric acid + NAD+ -> 3-(4-hydroxyphenyl)propionic acid + NADH + H+; cinnamic acid + NAD+ -> 3-phenylpropionic acid + NADH + H+
Cofactors: NAD+
Cloning: expressed in Escherichia coli BL21 Star(DE3) cells
Names used: enoate reductase

Paul, C.; Gargiulo, S.; Opperman, D.; Lavandera, I.; Gotor-Fernandez, V.; Gotor, V.; Taglieber, A.; Arends, I.; Hollmann, F. Mimicking nature: Synthetic nicotinamide cofactors for C=C bioreduction using enoate reductases (2013), Org. Lett., 15, 180-183.
Organisms: Thermus scotoductus
Substrates and products: (2E)-2-methylpent-2-enal + NADH + H+ -> (2R)-2-methylpentanal + NAD+; (2E)-3,7-dimethylocta-2,6-dienal + NADH + H+ -> 3,7-dimethyloct-6-enal + NAD+; (5R)-2-methyl-5-(prop-1-en-2-yl)cyclohex-2-en-1-one + NADH + H+ -> (2R,5R)-2-methyl-5-(prop-1-en-2-yl)cyclohexan-1-one + NAD+; (5S)-2-methyl-5-(prop-1-en-2-yl)cyclohex-2-en-1-one + NADH + H+ -> (2R,5S)-2-methyl-5-(prop-1-en-2-yl)cyclohexan-1-one + NAD+; 1-benzyl-1H-pyrrole-2,5-dione + NADH + H+ -> 1-benzylpyrrolidine-2,5-dione + NAD+; 1-benzyl-3-methyl-1H-pyrrole-2,5-dione + NADH + H+ -> (3R)-1-benzyl-3-methylpyrrolidine-2,5-dione + NAD+; 2,6,6-trimethylcyclohex-2-ene-1,4-dione + NADH + H+ -> (6R)-2,2,6-trimethylcyclohexane-1,4-dione + NAD+; 2-hydroxycyclopent-2-en-1-one + NADH + H+ -> (2S)-2-hydroxycyclopentan-1-one + NAD+
Cofactors: NADH; NADPH
Names used: enoate reductase

Zhang, X.; Liao, S.; Cao, F.; Zhao, L.; Pei, J.; Tang, F. Cloning and characterization of enoate reductase with high beta-ionone to dihydro-beta-ionone bioconversion productivity (2018), BMC Biotechnol., 18, 26 .
Organisms: Artemisia annua
Protein: Dbr1 (C0LNV1)
Substrates and products: 2E-hexenal + NADPH + H+ -> ? + NADP+; 2E-nonenal + NADPH + H+ -> ? + NADP+; artemisinic aldehyde + NADPH + H+ -> ? + NADP+; beta-ionone + NADPH + H+ -> dihydro-beta-ionone + NADP+ (DBR1 has high selectivity to hydrogenated the 10,11-unsaturated double bond of beta-ionone as well as high catalytic efficiency for the conversion of beta-ionone to dihydro-beta-ionone)
Metals and ions: Al3+ (5 mM, 25.9% increase in activity); Ba2+ (5 mM, 26.5% increase in activity); Co2+ (5 mM, 17.9% increase in activity); Fe2+ (1 mM, 18% increase in activity); K+ (1 mM, 11.7% increase in activity); Li+ (5 mM, 18.3% increase in activity); Mg2+ (5 mM, 23% increase in activity); Mn2+ (5 mM, 14.5% increase in activity); Na+ (1 mM, 22.5% increase in activity); NH4+ (5 mM, 29.2% increase in activity); Ni2+ (1 mM, 12.3% increase in activity); Zn2+ (1 mM, 6.5% increase in activity)
Activators (+): dithiothreitol (1 mM, 26.6% activation)
Inhibitors (-): Co2+ (1 mM, 14.2% loss of activity); Cu2+ (1 mM, 83% loss of activity); Fe2+ (5 mM, 21.4% loss of activity); Fe3+ (5 mM, 99% loss of activity); Hg2+ (1 mM, 97.9% loss of activity); Li+ (1 mM, 10.1% loss of activity); Mn2+ (1 mM, 21.7% loss of activity); Zn2+ (5 mM, 62.9% loss of activity)
KM: 0.55 mM for beta-ionone (pH 6.5, 45°C)
Subunits: x * 38500, SDS-PAGE, protein fused with His-tag
Molecular weight: 38500 Da (SDS-PAGE, protein fused with His-tag)
pH optimum: 6.5
pH range: 6-8 (pH 6.0: about 85% of maximal activity, pH 8.0: about 80% of maximal activity)
Temperature optimum: 45 °C
Temperature range: 30-50 °C (30°C: about 70% of maximal activity, 50°C: about 80% of maximal activity)
pH stability: 5 (40°C, 1 h, about 10% loss of activity); 6 (40°C, 1 h, no loss of activity); 7 (40°C, 1 h, about 5% loss of activity); 8 (40°C, 1 h, about 20% loss of activity); 9 (40°C, 1 h, about 30% loss of activity)
Thermal stability: 40 °C (100 min, pH 6.5, about 20% loss of activity); 45 °C (100 min, pH 6.5, about 25% loss of activity); 50 °C (100 min, pH 6.5, about 30% loss of activity)
Cloning: expression in Escherichia coli BL21 (DE3)
Names used: Dbr1

Joo, J.; Khusnutdinova, A.; Flick, R.; Kim, T.; Bornscheuer, U.; Yakunin, A.; Mahadevan, R. Alkene hydrogenation activity of enoate reductases for an environmentally benign biosynthesis of adipic acid (2017), Chem. Sci., 8, 1406-1413 .
Organisms: Clostridium acetobutylicum, Weizmannia coagulans
Substrates and products: 2-cyclohexen-1-one + NADH + H+ -> ? + NAD+ [Weizmannia coagulans, Clostridium acetobutylicum]; 2-hexenedioic acid + NADH + H+ -> adipic acid + NAD+ (high conversion rate and yield, no by-products formed) [Weizmannia coagulans, Clostridium acetobutylicum]; cis,cis-muconic acid + NADH + H+ -> ? + NAD+ [Weizmannia coagulans, Clostridium acetobutylicum]; trans,trans-muconic acid + NADH + H+ -> ? + NAD+ [Weizmannia coagulans, Clostridium acetobutylicum]; trans-cinnamic acid + NADH + H+ -> 3-phenylpropanoic acid + NAD+ [Weizmannia coagulans, Clostridium acetobutylicum]
Inhibitors (-): trans-cinnamic acid (moderate substrate inhibition) [Clostridium acetobutylicum, Weizmannia coagulans]
Ki: 1.2 mM for trans-cinnamic acid (pH and temperature not specified in the publication) [Clostridium acetobutylicum]; 1.4 mM for trans-cinnamic acid (pH and temperature not specified in the publication) [Weizmannia coagulans]
KM: 0.4 mM for trans-cinnamic acid (pH and temperature not specified in the publication) [Clostridium acetobutylicum]; 0.68 mM for trans-cinnamic acid (pH and temperature not specified in the publication) [Weizmannia coagulans]
kcat: 1.1 s-1 for trans-cinnamic acid (pH and temperature not specified in the publication) [Weizmannia coagulans]; 9.7 s-1 for trans-cinnamic acid (pH and temperature not specified in the publication) [Clostridium acetobutylicum]
kcat/KM: 1.6 mM-1 s-1 for trans-cinnamic acid (pH and temperature not specified in the publication) [Weizmannia coagulans]; 24 mM-1 s-1 for trans-cinnamic acid (pH and temperature not specified in the publication) [Clostridium acetobutylicum]
Thermal stability: 39 °C (temperature of aggregation) [Clostridium acetobutylicum]; 49.9 °C (temperature of aggregation) [Weizmannia coagulans]
Oxidation stability: high oxygen tolerance with 33% remaining activity after three days of incubation with air [Weizmannia coagulans]; in the presence of air (21% oxygen), the enzyme (ER-CA) exhibits 30% residual activity after one day of storage and is completely inactivated by oxygen after two additional days of storage [Clostridium acetobutylicum]
Cloning: expression in Escherichia coli [Weizmannia coagulans, Clostridium acetobutylicum]
Application: synthesis (hydrogenation activity of enoate reductases can potentially replace the chemical hydrogenation step in current synthetic protocols creating a completely bio-based pathway for the greener production of adipic acid or other biochemicals e.g. 3-phenylpropanoic acid from renewable feedstocks) [Clostridium acetobutylicum]; synthesis (hydrogenation activity of enoate reductases can potentially replace the chemical hydrogenation step in current synthetic protocols creating a completely bio-based pathway for the greener production of adipic acid or other biochemicals e.g. 3-phenylpropanoic acid from renewable feedstocks. High oxygen tolerance and thermostability make the enzyme useful for in vivo and in vitro applications to overcome the limitations of chemical catalysts) [Weizmannia coagulans]
Names used: ER-BC [Weizmannia coagulans]; ER-CA [Clostridium acetobutylicum]; OYE [Weizmannia coagulans, Clostridium acetobutylicum]

Li, H.; Cui, X.; Zheng, L. Functionalized poplar powder as a support material for immobilization of enoate reductase and a cofactor regeneration system (2019), J. Microbiol. Biotechnol., 29, 607-616 .
Organisms: Pseudomonas aeruginosa PAO1
Substrates and products: 4-(4-methoxyphenyl)-3-buten-2-one + NAD+ -> 4-(4-methoxyphenyl)-butan-2-one + NADH + H+
Stability: functionalized poplar powder (FPP) is a suitable carrier for enzyme immobilization. Enoate reductase (ER)-FPP and glucose-6-phosphate dehydrogenase (GDH)-FPP exhibits excellent thermal stabilities and superior reusability
Application: biotechnology (enoate reductase(ER)-functionalized poplar powder(FPP) and glucose-6-phosphate dehydrogenase(GDH)-FPP enable the continuous conversion of 4-(4-methoxyphenyl)-3-buten-2-one with NAD+ recycling. The immobilization strategy is simple and inexpensive and exploits a method for the immobilization and application of enoate reductase and its cofactor recycling system)
Names used: enoate reductase

Wang, J.; Yang, Y.; Zhang, R.; Shen, X.; Chen, Z.; Wang, J.; Yuan, Q.; Yan, Y. Microbial production of branched-chain dicarboxylate 2-methylsuccinic acid via enoate reductase-mediated bioreduction (2018), Metab. Eng., 45, 1-10 .
Organisms: Bacillus subtilis, Bacillus subtilis 168, Klebsiella pneumoniae
Protein: namA (P54550) [Bacillus subtilis, Bacillus subtilis 168]; KPN_01757 (A6T9B7) [Klebsiella pneumoniae]
Substrates and products: citraconate + NADH + H+ -> 2-methylsuccinic acid + NAD+ (exhibits higher activity towards citraconate than NAD(P)H-dependent enoate reductase YqjM from Bacillus subtilis) [Klebsiella pneumoniae]; citraconate + NADH + H+ -> 2-methylsuccinic acid + NAD+ (exhibits lower activity towards citraconate than NAD(P)H-dependent enoate reductase KpnER from Klebsiella pneumoniae A6T9B7) [Bacillus subtilis, Bacillus subtilis 168]; citraconate + NADPH + H+ -> 2-methylsuccinic acid + NADP+ (exhibits higher activity towards citraconate than NAD(P)H-dependent enoate reductase YqjM from Bacillus subtilis) [Klebsiella pneumoniae]; citraconate + NADPH + H+ -> 2-methylsuccinic acid + NADP+ (exhibits lower activity towards citraconate than NAD(P)H-dependent enoate reductase KpnER from Klebsiella pneumoniae A6T9B7) [Bacillus subtilis, Bacillus subtilis 168]
Cofactors: NADH (the enzyme utilizes both NADH and NADPH as reductants) [Klebsiella pneumoniae, Bacillus subtilis]; NADPH (the enzyme utilizes both NADH and NADPH as reductants) [Klebsiella pneumoniae, Bacillus subtilis]
KM: 0.00259 mM for NADPH (pH 7.5, 25°C) [Klebsiella pneumoniae]; 0.01157 mM for NADH (pH 7.5, 25°C) [Klebsiella pneumoniae]; 0.039 mM for NADPH (pH 7.5, 25°C) [Bacillus subtilis]; 0.0587 mM for NADH (pH 7.5, 25°C) [Bacillus subtilis]
kcat: 0.0153 s-1 for NADH (pH 7.5, 25°C) [Bacillus subtilis]; 0.0168 s-1 for NADPH (pH 7.5, 25°C) [Bacillus subtilis]; 0.274 s-1 for NADH (pH 7.5, 25°C) [Klebsiella pneumoniae]; 0.278 s-1 for NADPH (pH 7.5, 25°C) [Klebsiella pneumoniae]
kcat/KM: 0.26 mM-1 s-1 for NADH (pH 7.5, 25°C) [Bacillus subtilis]; 0.43 mM-1 s-1 for NADPH (pH 7.5, 25°C) [Bacillus subtilis]; 23.68 mM-1 s-1 for NADH (pH 7.5, 25°C) [Klebsiella pneumoniae]; 107.3 mM-1 s-1 for NADPH (pH 7.5, 25°C) [Klebsiella pneumoniae]
Cloning: expression in Escherichia coli with N-terminal His6-tag [Klebsiella pneumoniae, Bacillus subtilis]
Application: synthesis (2-methylsuccinic acid is a C5 branched-chain dicarboxylate that serves as an attractive synthon for the synthesis of polymers with extensive applications in coatings, cosmetic solvents and bioplastics. A promising platform for 2-methylsuccinic acid bioproduction is established. Over-expression of codon-optimized citramalate synthase variant CimA from Methanococcus jannaschii, endogenous isopropylmalate isomerase EcLeuCD and enoate reductase YqjM from Bacillus subtilis allows the production of 2-methylsuccinic acid in Escherichia coli. Incorporation of the enzyme (KpnER) into the 2-methylsuccinic acid biosynthetic pathway leads to 2-methylsuccinic acid production improvement to a titer of 0.96 g/l in aerobic condition) [Klebsiella pneumoniae, Bacillus subtilis]
Names used: KpnER [Klebsiella pneumoniae]; NAD(P)H-dependent enoate reductase [Klebsiella pneumoniae, Bacillus subtilis]; YqjM [Bacillus subtilis]

Mordaka, P.M.; Hall, S.J.; Minton, N.; Stephens, G. Recombinant expression and characterisation of the oxygen-sensitive 2-enoate reductase from Clostridium sporogenes (2018), Microbiology, 164, 122-132 .
Organisms: Clostridium sporogenes, Clostridium sporogenes DSM 795
Protein: CRX47_08585 (A0A142FJE4) [Clostridium sporogenes, Clostridium sporogenes DSM 795]
Substrates and products: (E)-1-nitro-2-phenylpropene + NADH + H+ -> (R)-1-nitro-2-phenylpropane + NAD+ ((E)-1-nitro-2-phenylpropene is reduced to enantiopure (R)-1-nitro-2-phenylpropane with a yield of 90%) [Clostridium sporogenes, Clostridium sporogenes DSM 795]; (E)-2-nitro-1-phenylpropene + NADH + H+ -> (S)-2-nitro-1-phenylpropane + NAD+ ((E)-2-nitro-1-phenylpropene is reduced with a yield of 56% and enantioselectivity (16% ee for (S)-2-nitro-1-phenylpropane)) [Clostridium sporogenes, Clostridium sporogenes DSM 795]; cinnamic acid + NADH + H+ -> 3-phenylpropionic acid + NAD+ [Clostridium sporogenes, Clostridium sporogenes DSM 795]; no activity with aliphatic enoates [Clostridium sporogenes, Clostridium sporogenes DSM 795]; p-coumaric acid + NADH + H+ -> ? + NAD+ (the activity is 43% activity when compared to cinnamic acid) [Clostridium sporogenes, Clostridium sporogenes DSM 795]
Cofactors: FAD (contains an FAD binding sites) [Clostridium sporogenes]; FMN (contains an FMN binding sites) [Clostridium sporogenes]; iron-sulfur centre [Clostridium sporogenes]
Specific activity: 0.174 µmol/min/mg (reductase with the N-terminal His-tag, cinnamic acid as the substrate, pH and temperature not specified in the publication) [Clostridium sporogenes]
pH optimum: 7-7.5 [Clostridium sporogenes]
pH range: 6.8-8 (pH 6.8: about 75% of maximal activity, pH 8.0: about 80% of maximal activity) [Clostridium sporogenes]
Temperature optimum: 40-45 °C [Clostridium sporogenes]
Temperature range: 32 °C (32°C: about 45% of maximal activity, 47°C: about 50% of maximal activity, completely inactive at 60°C) [Clostridium sporogenes]
Storage: 4°C, anaerobic conditions, no loss of activity [Clostridium sporogenes]
Oxidation stability: the oxygen-sensitive enzyme loses 57% of the activity after 2 h of exposure to air, and activity can not be restored by reintroduction of anaerobic conditions [Clostridium sporogenes]
Cloning: overexpressed in Escherichia coli with N-terminal His-tag. Successful expression depends on the use of strictly anaerobic conditions for both growth and enzyme preparation [Clostridium sporogenes]
Names used: fldZ [Clostridium sporogenes]; NADH-dependent 2-enoate reductase [Clostridium sporogenes]

Marconi, F.; Umpierrez, M.L.; Gonzalez, D.; Giordano, S.R.; Rodriguez, P. Endophytic biocatalysts with enoate reductase activity isolated from Mentha pulegium (2018), World J. Microbiol. Biotechnol., 34, 50 .
Organisms: Bacillus sp. (in: Bacteria), Bacillus sp. (in: Bacteria) FM18civ1, Pseudomonas proteolytica, Pseudomonas proteolytica FM18Mci1
Substrates and products: (4R)-(-)-carvone + ? -> (1R,4R)-dihydrocarvone + ? (Bacillus sp. FM18civ1 has preference for (4R)-(-)-carvone over (4S)-(+)-carvone) [Bacillus sp. (in: Bacteria), Bacillus sp. (in: Bacteria) FM18civ1]; (4R)-(-)-carvone + ? -> (1R,4R)-dihydrocarvone + ? (Pseudomonas proteolytica FM18Mci1 has preference for the 4S-(-)-carvone over (4R)-(+)-carvone, reaching a conversion 95% in 24 h) [Pseudomonas proteolytica, Pseudomonas proteolytica FM18Mci1]; (4S)-(+)-carvone + ? -> (1R,4S)-dihydrocarvone + ? (Bacillus sp. FM18civ1 has preference for (4R)-(-)-carvone over (4S)-(+)-carvone) [Bacillus sp. (in: Bacteria), Bacillus sp. (in: Bacteria) FM18civ1]; (4S)-(+)-carvone + ? -> (1R,4S)-dihydrocarvone + ? (Pseudomonas proteolytica FM18Mci1 has preference for the 4S-(-)-carvone over (4R)-(+)-carvone, reaching a conversion 95% in 24 h) [Pseudomonas proteolytica, Pseudomonas proteolytica FM18Mci1]
Inhibitors (-): chloramphenicol [Bacillus sp. (in: Bacteria), Pseudomonas proteolytica]
Application: synthesis (Bacillus sp. FM18civ1 can be useful for resolving a racemic mixture of carvone. Biotransformation of (4R)-(-)-carvone with Mentha pulegium leaves) [Bacillus sp. (in: Bacteria)]
Names used: enoate reductase [Bacillus sp. (in: Bacteria), Pseudomonas proteolytica]